# References for The 4 TMS Phage Infection Protein possibly involved in LPS Export (4PIP) Family (TC 9.B.285)

Gonzalez, F., R.F. Helm, K.M. Broadway, and B.E. Scharf. (2018). More than rotating flagella: LPS as a secondary receptor for flagellotropic phage 7-7-1. J. Bacteriol. [Epub: Ahead of Print]